Reaction: 4-Hydroxycoumarin + CO2 + 2 CoA = 2-Hydroxybenzoyl-CoA + malonyl-CoA
Not balanced or not checked.

The same reaction in each source database:
- SABIO-RK: Malonyl-CoA + 2-Hydroxybenzoyl-CoA = 2 Coenzyme A + CO2 + 4-Hydroxycoumarin

Names: 4-hydroxycoumarin synthase
EC numbers: 2.3.1.208 (4-hydroxycoumarin synthase)
Source identifiers: SABIO-RK 14429
MetaNetX MNXR172293
